# Potassium sodium tartrate (USP)
KEGG drug D05583

[Properties]
  Formula: C4H4O6. 4H2O. K. Na
  Exact mass: 281.9965
  Mol weight: 282.22

[Efficacy]
  Laxative

[Cross-references]
  CAS: 6381-59-5
  PubChem: 47207247
  LigandBox: D05583
  NIKKAJI: J99.229A
